Reaction: ATP + H2O + L-Glutamine + UTP <-> ADP + Phosphate + L-Glutamate + CTP (SABIO-RK)

Escherichia coli: CTP synthase (EC 6.3.4.2). Source: Alternative substrates for wild-type and L109A E. coli CTP Synthases (PMID 15511226).
  - UTP + L-Glutamine + ATP + H2O => CTP + ADP + Phosphate + L-Glutamate; rate law Michaelis-Menten; pH 8, 37 °C; Km(L-Glutamine) 0.000354 ± 5.7e-05 M, concentration(L-Glutamine) 0.0001 to 0.006 M, kcat/Km(L-Glutamine) 1.78e+04 ± 2300 M^-1 s^-1, kcat 6.1 ± 0.8 s^-1, concentration(ATP) 0.001 M, concentration(UTP) 0.001 M, concentration(unknown compound) 0.028 to 0.12 mg/ml
  - ATP + UTP + H2O + L-Glutamine => Phosphate + CTP + L-Glutamate + ADP
Escherichia coli: CTP synthase (EC 6.3.4.2), pyrG (P0A7E5). Source: The role of lysine residues 297 and 306 in nucleoside triphosphate regulation of E. coli CTP synthase: inactivation by 2',3'-dialdehyde ATP and mutational analyses (PMID 16427816).
  - UTP + L-Glutamine + ATP + H2O => CTP + ADP + L-Glutamate + Phosphate; activated by GTP
  - UTP + H2O + ATP + L-Glutamine => ADP + CTP + L-Glutamate + Phosphate; activated by GTP
  - ATP + H2O + L-Glutamine + UTP => CTP + L-Glutamate + Phosphate + ADP; activated by GTP; rate law Michaelis-Menten; recombinant; pH 8, 37 °C; Km(L-Glutamine) 0.000345 ± 5.7e-05 M, concentration(unknown compound) 0.02 to 0.116 mg/ml, concentration(L-Glutamine) 5e-05 to 0.01 M, concentration(GTP) 0.00025 M, concentration(ATP) 0.001 M, kcat/Km(L-Glutamine) 1.78e+04 ± 2300 M^-1 s^-1, kcat 6.1 ± 0.8 s^-1, concentration(UTP) 0.001 M
  - ATP + L-Glutamine + H2O + UTP => Phosphate + ADP + CTP + L-Glutamate; activated by GTP; rate law Michaelis-Menten; recombinant; pH 8, 37 °C; concentration(UTP) 0.002 M, kcat/Km(L-Glutamine) 7300 ± 390 M^-1 s^-1, concentration(L-Glutamine) 5e-05 to 0.01 M, concentration(ATP) 0.003 M, Km(L-Glutamine) 0.000206 ± 1.7e-05 M, kcat 1.5 ± 0.05 s^-1, concentration(GTP) 0.00025 M, concentration(unknown compound) 0.02 to 0.116 mg/ml
Lactococcus lactis: CTP synthase (EC 6.3.4.2), pyrG (Q9CI75). Source: Steady-state kinetics of the glutaminase reaction of CTP synthase from Lactococcus lactis. The role of the allosteric activator GTP incoupling between glutamine hydrolysis and CTP synthesis (PMID 12354108).
  - H2O + ATP + UTP + L-Glutamine => Phosphate + CTP + ADP + L-Glutamate; rate law Michaelis-Menten; pH 8, 30 °C; kcat 0.139 ± 0.001 s^-1, concentration(ATP) 0.001 M, concentration(UTP) 0.001 M, concentration(L-Glutamine) 0 to 0.004 M, Km(L-Glutamine) 0.00095 ± 3e-05 M, concentration(unknown compound) 1.7e-06 to 1.7e-05 M
  - ATP + L-Glutamine + H2O + UTP => L-Glutamate + Phosphate + CTP + ADP; activated by GTP; rate law Michaelis-Menten; pH 8, 30 °C; concentration(UTP) 0.001 M, Km(L-Glutamine) 0.00075 ± 5e-05 M, concentration(ATP) 0.001 M, kcat 2.85 ± 0.06 s^-1, concentration(GTP) 0.0001 M, concentration(L-Glutamine) 0 to 0.004 M, concentration(unknown compound) 1.7e-06 to 1.7e-05 M
  - ATP + UTP + L-Glutamine + H2O => CTP + Phosphate + ADP + L-Glutamate; activated by GTP; rate law Michaelis-Menten; pH 8, 30 °C; Km(L-Glutamine) 0.00034 ± 3e-05 M, concentration(L-Glutamine) 0 to 0.004 M, concentration(GTP) 0.001 M, concentration(ATP) 0.001 M, concentration(unknown compound) 1.7e-06 to 1.7e-05 M, concentration(UTP) 0.001 M, kcat 5.7 ± 0.1 s^-1
  - L-Glutamine + UTP + ATP + H2O => CTP + ADP + Phosphate + L-Glutamate; activated by GTP; pH 8, 30 °C; kcat 0.028 ± 0.005 s^-1, concentration(unknown compound) 1.7e-06 to 1.7e-05 M, kcat 0.195 ± 0.007 s^-1, Activation constant(GTP) 2.7e-06 ± 4e-07 M, concentration(ATP) 0.0001 M, concentration(UTP) 0.0001 M, concentration(GTP) 0 to 0.0001 M
  - ATP + H2O + UTP + L-Glutamine => ADP + L-Glutamate + CTP + Phosphate; activated by GTP; pH 8, 30 °C; concentration(UTP) 0.001 M, Activation constant(GTP) 0.00022 ± 1e-05 M, concentration(GTP) 0 to 0.001 M, kcat 6.4 ± 0.1 s^-1, concentration(unknown compound) 1.7e-06 to 1.7e-05 M, kcat 0.13 s^-1, concentration(ATP) 0.001 M
Lactococcus lactis: CTP synthase (EC 6.3.4.2), pyrG (Q9CI75). Source: Thr-431 and Arg-433 are part of a conserved sequence motif of the glutamine amidotransferase domain of CTP synthases and are involved in GTP activation of the Lactococcus lactis enzyme (PMID 12522217).
  - ATP + L-Glutamine + UTP + H2O => L-Glutamate + CTP + Phosphate + ADP; activated by GTP
  - ATP + H2O + L-Glutamine + UTP => ADP + CTP + L-Glutamate + Phosphate; activated by GTP
  - H2O + ATP + L-Glutamine + UTP => Phosphate + ADP + CTP + L-Glutamate; activated by GTP; rate law Hyperbolic activation; pH 8, 30 °C; Km(GTP) 0.00017 ± 4e-05 M, Vmax 0.0001167 ± 1e-05 mol s^-1 g^-1, concentration(GTP) 0 to 0.0004 M, Vmax 3.5e-06 ± 2.5e-06 mol s^-1 g^-1
  - UTP + H2O + ATP + L-Glutamine => CTP + Phosphate + ADP + L-Glutamate; activated by GTP; rate law Michaelis-Menten; pH 8, 30 °C; concentration(GTP) 0 to 0.0004 M, Km(GTP) 0.000187 ± 4e-06 M, Vmax 0.0001333 ± 1.167e-06 mol s^-1 g^-1
  - ATP + L-Glutamine + H2O + UTP => Phosphate + CTP + ADP + L-Glutamate; activated by GTP
  - H2O + UTP + L-Glutamine + ATP => ADP + Phosphate + CTP + L-Glutamate; activated by GTP
Lactococcus lactis: CTP synthase (EC 6.3.4.2), pyrG (Q9CI75). Source: Lid L11 of the glutamine amidotransferase domain of CTP synthase mediates allosteric GTP activation of glutaminase activity (PMID 15670165).
  - ATP + H2O + UTP + L-Glutamine => CTP + L-Glutamate + ADP + Phosphate; rate law Michaelis-Menten; recombinant; pH 8, 30 °C; kcat 0.134 ± 0.002 s^-1, Km(L-Glutamine) 0.00094 ± 4e-05 M, concentration(L-Glutamine) 0 to 0.004 M
  - H2O + L-Glutamine + ATP + UTP => L-Glutamate + Phosphate + CTP + ADP
  - L-Glutamine + ATP + UTP + H2O => ADP + L-Glutamate + Phosphate + CTP
  - UTP + H2O + ATP + L-Glutamine => CTP + ADP + Phosphate + L-Glutamate
  - H2O + L-Glutamine + UTP + ATP => Phosphate + L-Glutamate + ADP + CTP
  - UTP + L-Glutamine + H2O + ATP => L-Glutamate + ADP + CTP + Phosphate
  - L-Glutamine + UTP + ATP + H2O => ADP + CTP + L-Glutamate + Phosphate; activated by GTP; rate law Michaelis-Menten; recombinant; pH 8, 30 °C; kcat 0.334 ± 0.003 s^-1, Km(L-Glutamine) 0.00085 ± 2e-05 M, concentration(GTP) 0.001 M, concentration(L-Glutamine) 0 to 0.004 M
  - ATP + H2O + UTP + L-Glutamine => L-Glutamate + CTP + ADP + Phosphate; activated by GTP
  - UTP + ATP + L-Glutamine + H2O => L-Glutamate + ADP + Phosphate + CTP; activated by GTP
  - ATP + UTP + H2O + L-Glutamine => L-Glutamate + CTP + Phosphate + ADP; activated by GTP
  - H2O + UTP + ATP + L-Glutamine => ADP + CTP + Phosphate + L-Glutamate; activated by GTP
  - ATP + UTP + L-Glutamine + H2O => ADP + L-Glutamate + CTP + Phosphate; activated by GTP
  - ATP + L-Glutamine + UTP + H2O => Phosphate + L-Glutamate + ADP + CTP; activated by GTP; rate law Hyperbolic activation; recombinant; pH 8, 30 °C; concentration(L-Glutamine) 0.01 M, Activation constant(L-Glutamine) 0.000108 ± 5e-06 M, concentration(UTP) 0.001 M, kcat 0.11 ± 0.03 s^-1, concentration(ATP) 0.001 M, kcat 5.18 ± 0.07 s^-1
  - H2O + ATP + L-Glutamine + UTP => ADP + CTP + Phosphate + L-Glutamate; activated by GTP
  - ATP + L-Glutamine + H2O + UTP => CTP + Phosphate + L-Glutamate + ADP; activated by GTP
  - UTP + L-Glutamine + H2O + ATP => ADP + CTP + Phosphate + L-Glutamate; activated by GTP
  - H2O + L-Glutamine + ATP + UTP => ADP + L-Glutamate + Phosphate + CTP; activated by GTP
  - ATP + UTP + H2O + L-Glutamine => ADP + Phosphate + CTP + L-Glutamate; activated by GTP
Lactococcus lactis subsp. cremoris: CTP synthase (EC 6.3.4.2), pyrG (O87761). Source: Cloning and verification of the Lactococcus lactis pyrG gene and characterization of the gene product, CTP synthase (PMID 11500486).
  - H2O + UTP + L-Glutamine + ATP => Phosphate + ADP + L-Glutamate + CTP; activated by GTP; cofactor Mg2+; rate law Sequential; recombinant; pH 8, 30 °C; S_half(ATP) 9.7e-05 ± 1.5e-05 M, Hill coefficient(UTP) 1.88 ± 0.16, concentration(unknown compound) 0.003 to 0.025 mg/ml, Vmax 4.933e-05 ± 1.167e-06 mol s^-1 g^-1, concentration(UTP) 6.25e-05 to 0.001 M, concentration(L-Glutamine) 0.01 M, concentration(ATP) 0 to 0.005 M, Hill coefficient(ATP) 1.99 ± 0.15, concentration(GTP) 0.0001 M, S_half(UTP) 8e-05 ± 5e-06 M, concentration(Mg2+) 0.027 M
  - UTP + H2O + L-Glutamine + ATP => Phosphate + ADP + CTP + L-Glutamate; activated by GTP; cofactor Mg2+; rate law Michaelis-Menten; recombinant; pH 8, 30 °C; concentration(ATP) 0.001 M, concentration(unknown compound) 0.003 to 0.025 mg/ml, concentration(Mg2+) 0.027 M, Km(L-Glutamine) 0.00052 ± 0.00011 M, concentration(GTP) 0.0001 M, concentration(L-Glutamine) 0 to 0.01 M, concentration(UTP) 0.001 M, Vmax 4.017e-05 ± 2.5e-06 mol s^-1 g^-1
  - L-Glutamine + UTP + H2O + ATP => CTP + L-Glutamate + ADP + Phosphate; activated by GTP; cofactor Mg2+; rate law Hill Cooperativity; recombinant; pH 8, 30 °C; concentration(unknown compound) 0.003 to 0.025 mg/ml, concentration(UTP) 0.00025 M, Vmax 1.35e-05 ± 8.333e-07 mol s^-1 g^-1, concentration(Mg2+) 0 to 0.027 M, S_half(Mg2+) 0.003 ± 0.0003 M, concentration(GTP) 0.0001 M, concentration(ATP) 0.00025 M, Hill coefficient(Mg2+) 2.1 ± 0.3
  - L-Glutamine + H2O + ATP + UTP => L-Glutamate + ADP + CTP + Phosphate; activated by GTP; cofactor Mg2+; rate law Hill Cooperativity; recombinant; pH 8, 30 °C; concentration(unknown compound) 0.003 to 0.025 mg/ml, Hill coefficient(Mg2+) 1.4 ± 0.15, Vmax 4.233e-05 ± 1.333e-06 mol s^-1 g^-1, S_half(Mg2+) 0.00022 ± 2e-05 M, concentration(GTP) 0.0001 M, concentration(Mg2+) 0 to 0.027 M, concentration(ATP) 0.001 M, concentration(UTP) 0.001 M
  - ATP + H2O + UTP + L-Glutamine => CTP + ADP + L-Glutamate + Phosphate; activated by GTP; cofactor Mg2+; rate law Hyperbolic activation; recombinant; pH 8, 30 °C; concentration(Mg2+) 0.027 M, Activation constant(GTP) 3.1e-05 ± 5e-06 M, Vmax 2e-05 ± 6.667e-07 mol s^-1 g^-1, concentration(UTP) 0.00025 M, concentration(unknown compound) 0.003 to 0.025 mg/ml, concentration(GTP) 0 to 0.0003 M, concentration(ATP) 0.00025 M
  - L-Glutamine + H2O + UTP + ATP => Phosphate + ADP + CTP + L-Glutamate; activated by GTP; cofactor Mg2+; rate law Hyperbolic activation; recombinant; pH 8, 30 °C; Vmax 8.333e-05 ± 3.333e-06 mol s^-1 g^-1, concentration(unknown compound) 0.003 to 0.025 mg/ml, concentration(ATP) 0.001 M, concentration(UTP) 0.001 M, concentration(GTP) 0 to 0.0003 M, concentration(Mg2+) 0.027 M, Activation constant(GTP) 0.000163 ± 1.5e-05 M
  - H2O + L-Glutamine + ATP + UTP => Phosphate + L-Glutamate + ADP + CTP; activated by GTP; cofactor Mg2+; rate law Hill Cooperativity; recombinant; pH 8, 30 °C; concentration(unknown compound) 0.003 to 0.025 mg/ml, Vmax 3.717e-05 ± 3.333e-07 mol s^-1 g^-1, concentration(ATP) 0.001 M, Hill coefficient(UTP) 1.9 ± 0.09, concentration(GTP) 0.0001 M, concentration(L-Glutamine) 0.01 M, concentration(Mg2+) 0.027 M, S_half(UTP) 0.000106 ± 3e-06 M, concentration(UTP) 4e-06 to 0.004 M
  - H2O + UTP + L-Glutamine + ATP => ADP + CTP + Phosphate + L-Glutamate; activated by GTP; cofactor Mg2+; rate law Product inhibition; recombinant; pH 8, 30 °C; concentration(ATP) 0.001 M, concentration(L-Glutamine) 0.01 M, concentration(unknown compound) 0.003 to 0.025 mg/ml, Hill coefficient(UTP) 1.72 ± 0.09, concentration(Mg2+) 0.027 M, concentration(CTP) 0 to 0.001 M, concentration(GTP) 0.0001 M, IC50(CTP) 0.0004 ± 1.4e-05 M, concentration(UTP) 0.00025 M
Lactococcus lactis subsp. lactis: CTP synthase (EC 6.3.4.2), pyrG (Q9CI75). Source: Competition between ammonia derived from internal glutamine hydrolysis and hydroxylamine present in the solution for incorporation into UTP as catalysed by Lactococcus lactis CTP synthase (PMID 15019842).
  - L-Glutamine + UTP + ATP + H2O => CTP + L-Glutamate + ADP + Phosphate; activated by GTP; rate law Michaelis-Menten; pH 8, 30 °C; kcat 2.49 ± 0.05 s^-1, Km(L-Glutamine) 0.000259 ± 2.2e-05 M, concentration(ATP) 0.001 M, concentration(UTP) 0.001 M, concentration(L-Glutamine) 0 to 0.005 M, concentration(GTP) 0.0003 M
  - L-Glutamine + H2O + UTP + ATP => CTP + Phosphate + ADP + L-Glutamate; activated by GTP; rate law Hyperbolic activation; pH 8, 30 °C; concentration(ATP) 0.001 M, kcat 3.7 ± 0.13 s^-1, concentration(UTP) 0.001 M, concentration(L-Glutamine) 0.01 M, concentration(GTP) 0 to 0.0004 M, Km(GTP) 0.000205 ± 1.8e-05 M, kcat 0.076 ± 0.03 s^-1
Mycobacterium tuberculosis: CTP synthase (EC 6.3.4.2), pyrG (P9WHK7). Source: Thiophenecarboxamide Derivatives Activated by EthA Kill Mycobacterium tuberculosis by Inhibiting the CTP Synthetase PyrG (PMID 26097035).
  - ATP + H2O + L-Glutamine + UTP => CTP + ADP + L-Glutamate + Phosphate; recombinant; pH 8, 37 °C; concentration(ATP) 0.001 M, kcat 21.9 ± 0.5 s^-1, Km(ATP) 0.00018 ± 1e-05 M, concentration(UTP) 0.001 M, concentration(unknown compound) 0.02 to 0.08 mg/ml
  - H2O + L-Glutamine + ATP + UTP => L-Glutamate + CTP + Phosphate + ADP; recombinant; pH 8, 37 °C; concentration(unknown compound) 0.02 to 0.08 mg/ml, Km(UTP) 0.00014 ± 1e-05 M, concentration(ATP) 0.001 M, kcat 22.9 ± 0.9 s^-1, concentration(UTP) 0.001 M
  - H2O + UTP + L-Glutamine + ATP => L-Glutamate + CTP + ADP + Phosphate
  - ATP + UTP + L-Glutamine + H2O => Phosphate + CTP + L-Glutamate + ADP
  - H2O + UTP + ATP + L-Glutamine => Phosphate + CTP + L-Glutamate + ADP; inhibited by 1,1-Dioxo-5-methyl-N-(4-nitrophenyl)thiophene-2-carboxamide
Saccharomyces cerevisiae: CTP synthase (EC 6.3.4.2).
  - ATP + H2O + UTP + L-Glutamine => ADP + CTP + L-Glutamate + Phosphate; recombinant; pH 8, 22 °C; Vmax 6.167e-06 katal g^-1, concentration(UTP) 0 to 0.0004 M, Hill coefficient(UTP) 1.4, S_half(UTP) 0.00011 M, concentration(GTP) 0.0001 M, IC50(CTP) 0.0003 M, concentration(L-Glutamine) 0.002 M, concentration(ATP) 0.0005 M
Saccharomyces cerevisiae: CTP synthase (EC 6.3.4.2), URA7 (P28274). Source: Phosphorylation of CTP synthetase on Ser36, Ser330, Ser354, and Ser454 regulates the levels of CTP and phosphatidylcholine synthesis in Saccharomyces cerevisiae (PMID 12670958).
  - L-Glutamine + ATP + H2O + UTP => L-Glutamate + CTP + Phosphate + ADP; activated by GTP
  - UTP + L-Glutamine + ATP + H2O => Phosphate + L-Glutamate + CTP + ADP; activated by GTP; recombinant; pH 8, 22 °C; Km(ATP) 0.00045 M, concentration(UTP) 0.0001 M, concentration(GTP) 0.0001 M, IC50(CTP) 0.0003 M, concentration(ATP) 0 to 0.003 M, concentration(L-Glutamine) 0.002 M, Vmax 4.667e-06 katal g^-1
  - UTP + L-Glutamine + ATP + H2O => L-Glutamate + Phosphate + ADP + CTP; activated by GTP
  - L-Glutamine + H2O + UTP + ATP => ADP + Phosphate + L-Glutamate + CTP; activated by GTP
  - UTP + L-Glutamine + H2O + ATP => Phosphate + L-Glutamate + ADP + CTP; activated by GTP
  - H2O + L-Glutamine + ATP + UTP => L-Glutamate + Phosphate + ADP + CTP; activated by GTP